yckD
Bacillus subtilis 168, DBTBS 4.1

Genes
Genes Synonyms Direction Genome position Function COG ID
yckD
+ 369773..370105

 

Operon evidence: Genome analysis
Reference: Wang S, et al. (2006)

Promoters

Binding factor Regulation Location Absolute position Binding seq.(cis-element) Experimental evidence
SigG Promoter -35:+30 369711..369775 TTATGCATAAAAAATACAAGGCAGCAAAACATATGAAAAATAGGATTGGAGGAATAAAATGGATG Wang S, et al. (2006): AR, Race-PCR

Terminator

Terminator sequence Absolute position Position from stop codon Free energy [kcal/mol] Downstream of
TAAGATTTTAAGCATCCAATGGGAATTGGGTGCTTTTGCGTTATTTAC
           >>>>>>>>>    <<<<<<<<<
370114..370135
9..30
-13.7
yckD
